EC 2.7.11.13: protein kinase C (BRENDA) (part 1 of 10)

Protein in Homo sapiens: studied in [Kemp 1991, Bain 2003, Chen 2004, Ranganathan 2004, Nozawa 2004, Kamimura 2004, Budas 2007, Chwae 2007, Alvarez-Arias 2007, Bowley 2007, Cerda 2006, Kocanova 2006, Caunt 2008, Oh 2008, Chahine 2008, Peng 2010, Conner 2010, Deyev 2010, Freitas 2010, Jokinen 2010, Martin 2010, Cai 2010, Oyesanya 2010, Bruns 2010, Toita 2012]; studied in [Raveh-Amit 2011, Dumont 2012, Vijayakumar 2012, Pavarotti 2012, Li 2011, van Eis 2011, Titchenell 2013, Liu 2012, Lee 2011, Lopez-Sanchez 2013, Van Wandelen 2013, Meng 2016, Lee 2016, Pavlovic 2014, Sommese 2016]; PRKD2 (Q9BZL6) [Sturany 2001, Zhang 2000]; PRKD3 (O94806) [Hayashi 1999]; PRKCG (P05129) [Coussens 1986, Dryja 1999, Al-Maghtheh 1998]; PRKCG (P05129), PRKCZ (Q05513) [Kochs 1993]; PRKCB (P05771) [Loftus 1999, Mahajna 1995, Obeid 1992, Kubo 1987a, Kubo 1987b, Coussens 1987]; PRKCA (P17252) [McSwine-Kennick 1991, Finkenzeller 1990, Ninsontia 2017, Meng 2019a, Meng 2019b, Lee 2017]; PRKCH (P24723), PKN1 (Q16512), PKN2 (Q16513) [Palmer 1994]; PRKCH (P24723) [Bacher 1992, Bacher 1991]; PRKCI (P41743) [Mazzarella 1995, Selbie 1993]; PRKCE (Q02156) [Basta 1992]; PRKCQ (Q04759) [Chang 1993, Baier 1993, Katoh 2017]; PRKCZ (Q05513) [Barbee 1993]; PRKCD (Q05655) [Nomoto 1997, Aris 1993, Holmgren 2016]; PRKD1 (Q15139) [Johannes 1994]; PKN1 (Q16512), PKN2 (Q16513) [Palmer 1995]; PKN1 (Q16512) [Mukai 1994]; several isozymes [Meyer 2005, Violin 2003, Crosby 2003, Uchino 2004, Li 2006]; isozymes PKCbetaII and PKCbetaI [Becker 2004]; multiple isozymes: classical isozymes alpha, betaI, betaII, and gamma, novel isozymes delta, epsilon, eta, and theta, and atypical isozymes zeta and jota [Spitaler 2004]; isoform PKCbetaII [Grodsky 2006]; isozyme pKCalpha [Abeyweera 2007, Los 2007, Abeywickrama 2006]; conventional, novel, and atypical isozyme types, overview [Sampson 2006]; PRKCB (P05771), PRKCZ (Q05513) [Baskar 2008]; PRKCA (P17252), PRKCE (Q02156), PRKCZ (Q05513), PRKCD (Q05655) [Alfa Cisse 2008]; PRKCG (P05129), PRKCB (P05771), PRKCA (P17252), PRKCH (P24723), PRKCI (P41743), PRKCE (Q02156), PRKCQ (Q04759), PRKCZ (Q05513), PRKCD (Q05655) [Kang 2008]
Natural substrates and products in Homo sapiens: ATP + a protein -> ADP + a phosphoprotein [Kemp 1991, Lee 2017]; constitutive enzyme [Kochs 1993]; PKC zeta exhibits a constitutive kinase [Kochs 1993]; enzyme may play a role in signal transduction and growth regulatory pathways unique to hematopoietic cells [Baier 1993]; PKC-delta desensitizes the Pkc1-mediated pathway by regulating an aspect of G protein function [Nomoto 1997]; in normal rat kidney cells, predominant phosphorylation of a 30000 Da protein at serine residues, constitutive low level expression in normal tissues, elevated expression levels in selected tumor cell lines, a role of PKC mu in signal transduction pathways related to growth control [Johannes 1994]; ATP + calcium-independent phospholipase A2 -> ADP + phosphorylated calcium-independent phospholipase A2 (PKC regulates membrane-associated, calcium-independent phospholipase A2 in coronary artery endothelial cells in competition to thrombin, overview) [Meyer 2005]; identification of isozymes being involved in calcium-independent phospholipase A2 activation in coronary artery endothelial cells,overview [Meyer 2005]; the enzyme is important in signal transduction from extracellular signals to intracellular responses involving the second messengers Ca2+ and diacylglycerol, processing mechanism and regulation overview [Violin 2003]; ATP + metabotropic glutamate receptor 5 -> ADP + phosphorylated metabotropic glutamate receptor 5 (isozyme-specific phosphorylation of metabotropic glutamate receptor 5 by PKCdelta blocks Ca2+ oscillation and oscillatory translocation of Ca2+-dependent PKCgamma) [Uchino 2004]; activation of metabotropic glutamate receptor 5 induces translocation of PKCgamma and PKCdelta to plasma membrane and elicits cyclical translocations of myristoylated alanine-rich PKC substrate from plasma membrane to cytosol [Uchino 2004]; ATP + [low density lipoprotein receptor-related protein] -> ADP + phosphorylated [low density lipoprotein receptor-related protein] (involved in regulation of endocytosis and association with adaptor molecules, e.g. Shc, Dab1, or CED-6/GULP) [Ranganathan 2004]; Helicobacter pylori activates the enzyme in gastric epithelial cells limiting interleukin-8 production, induced by the pathogen, through suppression of extracellular signal-regulated kinase ERK activation, mechanism overview [Nozawa 2004]; ATP + phosphoinositide-dependent kinase -> ADP + phosphorylated phosphoinositide-dependent kinase (phosphoinositide-dependent kinases are conserved substrates of PKC) [Spitaler 2004]
Natural substrates and products in Homo sapiens: PKCtheta is important in regulation of immune response in T-cells, overview, PKC is involved in NF-kappaB activation pathways in vivo, overview, PKC isozymes are involved in signal transduction, and thereby in cell adhesion and migration, isozyme PKCtheta is recruited to the plasma membrane by a cytoskeleton-dependent mechanism regulating the Rac-1 guanine nucelotide exchange protein Vav-1 [Spitaler 2004]; ATP + diacylglycerol kinase-zeta -> ADP + phosphorylated diacylglycerol kinase-zeta (the enzyme, especially isozyme PKCalpha, inhibits binding of diacylglycerol kinase-zeta to the retinoblastoma protein) [Los 2007]; the enzyme plays a key role in the mechanism of cerebral ischemic/hypoxic preconditioning, the isozymes are differently involved in neuroprotection, overview [Li 2006]; activation-induced upregulation of inhibitory killer Ig-like receptors, KIR, is regulated by PKC at the posttranscriptional level via the cytoplasmic tail of KIR by stimulation of the maturation processes in the endoplasmic reticulum-Golgi and by promoting the recycling of surface KIR through sorting endosomes, isozyme PKCdelta plays a role in the exocytosis of KIR in secretory lysosomes, overview [Chwae 2007]; ATP + inhibitory killer cell Ig-like receptor -> ADP + phosphorylated inhibitory killer cell Ig-like receptor (the enzyme regulates expression and function of inhibitory killer cell Ig-like receptors in NK cells, KIR negatively regulate NK cell cytotoxicity by activating Src homology 2 domain-containing protein tyrsine phospatase 1 and 2, overview) [Alvarez-Arias 2007]; the enzyme plays a role in aldosterone-induced non-genomic inhibition of basolateral potassium IKCa channels in human colonic crypts [Bowley 2007]; regulation of PKC isozyme expression, overview, specific PKC isozymes act as transducers and modulators of insulin signaling, the activation of PKC isozymes by insulin is modified by several effectors, signaling cascade, overview, isozyme PKCalpha might play a role in insulin resistance, overview [Sampson 2006]; isozyme PKC-delta inhibits colon cancer cell proliferation by selective changes in cell cycle, arresting cells in the G1 phase, and cell death regulators enhancing apoptosis using two different mechanisms, e.g. by downregulation expression of cyclin E and D1, and Bcl-2, inducing Bax expression, and altering levels of p27Kip1 and p21Waf1, PKC-delta is thus an important tumor suppressor in colonic carcinogenesis, overview [Cerda 2006]
Natural substrates and products in Homo sapiens: ATP + NADPH oxidase -> ADP + phosphorylated NADPH oxidase [Freitas 2010]; PKC activation alone can target VEGFR2 for limited proteolysis, while PKC inhibition delays VEGFR2 processing but does not block this step [Bruns 2010]; PKCdelta associates with caspase recruitment domain-containing membrane-associated guanylate kinase 1 (CARMA1) [Liu 2012]; PKCdelta interacts with mucosa-associated lymphoid tissue lymphoma translocation gene 1 (MALT1) and TRAF6 [Liu 2012]; ATP + casein kinase 1delta -> ADP + phosphorylated casein kinase 1delta (phosphorylation at Ser328, Thr329, and Ser370) [Meng 2016]; ATP + protein kinase CK2alpha -> ADP + phosphorylated protein kinase CK2alpha (phosphorylation at serines 194 and 277) [Lee 2016]; ATP + protein kinase CK2beta -> ADP + phosphorylated protein kinase CK2beta (phosphorylation at serine 148) [Lee 2016]; ATP + CTP:phosphoethanolamine cytidylyltransferase -> ADP + phosphorylated CTP:phosphoethanolamine cytidylyltransferase (phosphorylation at Ser215 and Ser223) [Pavlovic 2014]; ATP + beta-catenin -> ADP + phosphorylated beta-catenin [Ninsontia 2017]; ATP + [casein kinase 1 delta] -> ADP + phosphorylated casein kinase 1 delta (casein kinase 1 delta is modulated by protein kinase C alpha by site-specific phosphorylation within the kinase domain of CK1delta) [Meng 2019b]
Substrates and products in Homo sapiens: substrate specificity [Kemp 1991]; ATP + histone H1 -> ADP + phosphorylated histone H1 (PKD2 activated by phorbol esters efficiently phosphorylate the exogenous substrate histone H1) [Sturany 2001]; ATP + PKC-alpha-derived peptide -> ADP + phosphorylated PKC-alpha-derived peptide (in the presence of the classical PKC activators phosphatidylserine/diacylglycerol, PKC alpha phosphorylates a PKC-alpha pseudosubstrate-derived peptide, an epidermal-growth-factor-receptor-derived peptide, histone III-S and myelin basic protein to an equal extent, whilst PKC zeta phosphorylates only the PKC-alpha-derived peptide) [Kochs 1993]; ATP + myelin basic protein -> ADP + phosphorylated myelin basic protein [Selbie 1993]; ATP + protein -> ADP + phosphoprotein (autophosphorylation) [Johannes 1994, Palmer 1995]; ATP + calcium-independent phospholipase A2 -> ADP + phosphorylated calcium-independent phospholipase A2 [Meyer 2005]; ATP + Fyn -> ADP + phosphorylated Fyn (Fyn is a tyrosine protein kinase of the Src family, phosphorylation at a serine residue) [Crosby 2003]; interaction between PKCdelta and Fyn leads to phosphorylation on tyrosine and on serine, respectively, with Fyn kinase being activated by the snake venom alboaggregin-A [Crosby 2003]; ATP + phospholipase D1 -> ADP + phosphorylated phospholipase D1 (phosphorylation by PKC) [Chen 2004]; ATP + phospholipase D2 -> ADP + phosphorylated phospholipase D2 (phosphorylation by PKCalpha) [Chen 2004]; activation of phospholipase D2 by 4beta-phorbol 12-myristate 13-acetate-induced PKCalpha does not require phosphorylation, overview [Chen 2004]; ATP + metabotropic glutamate receptor 5 -> ADP + phosphorylated metabotropic glutamate receptor 5 (phosphorylation at Thr840, PKCdelta is active with wild-type substrate and mutant T840A, but not with mutant T840D, no phosphorylation by PKCgamma) [Uchino 2004]; myristoylated alanine-rich PKC substrate is repetitively phosphorylated by oscillating gammaPKC on the plasma membrane [Uchino 2004]; ATP + [low density lipoprotein receptor-related protein] -> ADP + phosphorylated [low density lipoprotein receptor-related protein] (i.e. LPR, phosphorylation of cytoplasmic domain residues T63, T16, S3, S73, S76, and S79) [Ranganathan 2004]; activity with wild-type and mutant substrate low density lipoprotein receptor-related protein, overview [Ranganathan 2004]; ATP + phosphoinositide-dependent kinase -> ADP + phosphorylated phosphoinositide-dependent kinase (i.e. PDK, phosphorylation at Ser744 and Ser748 in the activation loop of the catalytic domain of PKD, reaction is regulated by diacylglycerol) [Spitaler 2004]
Substrates and products in Homo sapiens: regulatory interactions of isozymes with other kinases, overview [Spitaler 2004]; ATP + RFARKGSLRQKNV -> ADP + phoshorylated RFARKGSLRQKNV (a commercially available peptide substrate) [Grodsky 2006]; ATP + EF factor 1 -> ADP + phosphorylated EF factor 1 (i.e. eukaryotic translation elongation factor 1-alpha1, in vitro phosphorylation) [Abeyweera 2007]; ATP + histone H2 -> ADP + phosphorylated histone H2 (in vitro phosphorylation) [Abeyweera 2007]; ATP + histone H3 -> ADP + phosphorylated histone H3 (in vitro phosphorylation) [Abeyweera 2007]; ATP + lamin A -> ADP + phosphorylated lamin A (a nuclear membrane protein, isozyme PKCalpha) [Abeyweera 2007]; ATP + lamin C -> ADP + phosphorylated lamin C (a nuclear membrane protein, isozyme PKCalpha, phosphorylation at Ser572) [Abeyweera 2007]; ATP + RFARKGSLRQKNV -> ADP + RFARKGphosphoSLRQKNV (synthetic peptide substrate) [Abeyweera 2007]; N6-phenyl-ATP + RFARKGSLRQKNV -> N6-phenyl-ADP + RFARKGphosphoSLRQKNV (synthetic peptide substrate, recombinant isozyme PKCalpha mutant M417A) [Abeyweera 2007]; ATP + diacylglycerol kinase-zeta -> ADP + phosphorylated diacylglycerol kinase-zeta (isozyme PKCalpha) [Los 2007]; ATP + RFARKGSLRQKNV -> ADP + phosphorylated RFARKGSLRQKNV [Abeywickrama 2006]; ATP + inhibitory killer cell Ig-like receptor -> ADP + phosphorylated inhibitory killer cell Ig-like receptor (phosphorylation of the cytoplasmic tail, mutational analysis of kinase phosphorylation sites, e.g. Ser394, activity with substrate mutants, overview) [Alvarez-Arias 2007]; ATP + Akt -> ADP + phosphorylated Akt (phosphorylation on Ser473 by isozyme PKCbetaII) [Sampson 2006]; ATP + insulin receptor -> ADP + phosphorylated insulin receptor (isozyme PKCalpha) [Sampson 2006]; ATP + IRS -> ADP + phosphorylated IRS (isozymes PKCalpha and PKCdelta, phosphorylation on Ser307) [Sampson 2006]; PKCbetaII specifically binds to beta-actin [Sampson 2006]; ATP + extracellular signal-regulated kinase 2 -> ADP + phosphorylated extracellular signal-regulated kinase 2 [Caunt 2008]; ATP + ADAM17 -> ADP + phosphorylated ADAM17 [Alfa Cisse 2008]; ATP + alpha1D Ca channel -> ADP + phosphorylated alpha1D Ca channel [Chahine 2008]; ATP + FKKQGSFAKKK -> ADP + phosphorylated FKKQGSFAKKK (highly specific substrate for isozyme PKCalpha relative to other isozymes, 60% phosphorylation rate with isozyme PKCalpha, less than 20% phosphorylation rate with other PKC isozymes) [Kang 2008]; ATP + transient receptor potential protein V4 -> ADP + phosphorylated transient receptor potential protein vanilloid 4 [Peng 2010]

References:
[Kemp 1991] Kemp, B.E.; Pearson, R.B.; House, M. Pseudosubstrate-based peptide inhibitors (1991), Methods Enzymol., 201, 287-304.
[Sturany 2001] Sturany, S.; Van Lint, J.; Muller, F.; Wilda, M.; Hameister, H.; Hocker, M.; Brey, A.; Gern, U.; Vandenheede, J.; Gress, T.; Adler, G.; Seufferlein, T. Molecular cloning and characterization of the human protein kinase D2. A novel member of the protein kinase D family of serine threonine kinases (2001), J. Biol. Chem., 276, 3310-3318.
[Zhang 2000] Zhang, Q.H.; Ye, M.; Wu, X.Y.; et al. Cloning and functional analysis of cDNAs with open reading frames for 300 previously undefined genes expressed in CD34+ hematopoietic stem/progenitor cells (2000), Genome Res., 10, 1546-1560.
[Hayashi 1999] Hayashi, A.; Seki, N.; Hattori, A.; Kozuma, S.; Saito, T. PKCnu, a new member of the protein kinase C family, composes a fourth subfamily with PKCmu (1999), Biochim. Biophys. Acta, 1450, 99-106.
[Coussens 1986] Coussens, L.; Parker, P.J.; Rhee, L.; Yang-Feng, T.L.; Chen, E.; Waterfield, M.D.; Francke, U.; Ullrich, A. Multiple, distinct forms of bovine and human protein kinase C suggest diversity in cellular signaling pathways (1986), Science, 233, 859-866.
[Dryja 1999] Dryja, T.P.; McEvoy, J.; McGee, T.L.; Berson, E.L. No mutations in the coding region of the PRKCG gene in three families with retinitis pigmentosa linked to the RP11 locus on chromosome 19q (1999), Am. J. Hum. Genet., 65, 926-928.
[Al-Maghtheh 1998] Al-Maghtheh, M.; Vithana, E.N.; Inglehearn, C.F.; Moore, T.; Bird, A.C.; Bhattacharya, S.S. Segregation of a PRKCG mutation in two RP11 families (1998), Am. J. Hum. Genet., 62, 1248-1252.
[Kochs 1993] Kochs, G.; Hummel, R.; Meyer, D.; Hug, H.; Marme, D.; Sarre, T.F. Activation and substrate specificity of the human protein kinase C alpha and zeta isoenzymes (1993), Eur. J. Biochem., 216, 597-606.
[Loftus 1999] Loftus, B.J.; Kim, U.J.; Sneddon, V.P.; Kalush, F.; Brandon, R.; Fuhrmann, J.; Mason, T.; Crosby, M.L.; Barnstead, M.; Cronin, L.; Deslattes Mays, A.; Cao, Y.; Xu, R.X.; Kang, H.L.; Mitchell, S.; Eichler, E.E.; Harris, P.C.; Venter, J.C.; Adams, M.D. Genome duplications and other features in 12 Mb of DNA sequence from human chromosome 16p and 16q (1999), Genomics, 60, 295-308.
[Mahajna 1995] Mahajna, J.; King, P.; Parker, P.; Haley, J. Autoregulation of cloned human protein kinase C beta and gamma gene promoters in U937 cells (1995), DNA Cell Biol., 14, 213-222.
[Obeid 1992] Obeid, L.M.; Blobe, G.C.; Karolak, L.A.; Hannun, Y.A. Cloning and characterization of the major promoter of the human protein kinase C beta gene. Regulation by phorbol esters (1992), J. Biol. Chem., 267, 20804-20810.
[Kubo 1987a] Kubo, K.; Ohno, S.; Suzuki, K. Nucleotide sequence of the 3' portion of a human gene for protein kinase C beta I/beta II (1987), Nucleic Acids Res., 15, 7179-7180.
[Kubo 1987b] Kubo, K.; Ohno, S.; Suzuki, K. Primary structures of human protein kinase C beta I and beta II differ only in their C-terminal sequences (1987), FEBS Lett., 223, 138-142.
[Coussens 1987] Coussens, L.; Rhee, L.; Parker, P.J.; Ullrich, A. Alternative splicing increases the diversity of the human protein kinase C family (1987), DNA, 6, 389-394.
[McSwine-Kennick 1991] McSwine-Kennick, R.L.; McKeegan, E.M.; Johnson, M.D.; Morin, M.J. Phorbol diester-induced alterations in the expression of protein kinase C isozymes and their mRNAs. Analysis in wild-type and phorbol diester-resistant HL-60 cell clones (1991), J. Biol. Chem., 266, 15135-15143.
[Finkenzeller 1990] Finkenzeller, G.; Marme, D.; Hug, H. Sequence of human protein kinase C alpha (1990), Nucleic Acids Res., 18, 2183.
[Palmer 1994] Palmer, R.H.; Ridden, J.; Parker, P.J. Identification of multiple, novel, protein kinase C-related gene products (1994), FEBS Lett., 356, 5-8.
[Bacher 1992] Bacher, N.; Zisman, Y.; Berent, E.; Livneh, E. Isolation and characterization of PKC-L, a new member of the protein kinase C-related gene family specifically expressed in lung, skin, and heart (1992), Mol. Cell. Biol., 12, 1404.
[Bacher 1991] Bacher, N.; Zisman, Y.; Berent, E.; Livneh, E. Isolation and characterization of PKC-L, a new member of the protein kinase C-related gene family specifically expressed in lung, skin, and heart (1991), Mol. Cell. Biol., 11, 126-133.
[Mazzarella 1995] Mazzarella, R.; Ciccodicola, A.; Esposito, T.; Arcucci, A.; Migliaccio, C.; Jones, C.; Schlessinger, D.; D'Urso, M.; D'Esposito, M. Human protein kinase C iota gene (PRKCI) is closely linked to the BTK gene in Xq21.3 (1995), Genomics, 26, 629-631.
[Selbie 1993] Selbie, L.A.; Schmitz-Peiffer, C.; Sheng, Y.; Biden, T.J. Molecular cloning and characterization of PKC iota, an atypical isoform of protein kinase C derived from insulin-secreting cells (1993), J. Biol. Chem., 268, 24296-24302.
[Basta 1992] Basta, P.; Strickland, M.B.; Holmes, W.; Loomis, C.R.; Ballas, L.M.; Burns, D.J. Sequence and expression of human protein kinase C-epsilon (1992), Biochim. Biophys. Acta, 1132, 154-160.
[Chang 1993] Chang, J.D.; Xu, Y.; Raychowdhury, M.K.; Ware, J.A. Molecular cloning and expression of a cDNA encoding a novel isoenzyme of protein kinase C (nPKC). A new member of the nPKC family expressed in skeletal muscle, megakaryoblastic cells, and platelets (1993), J. Biol. Chem., 268, 14208-14214.
[Baier 1993] Baier, G.; Telford, D.; Giampa, L.; Coggeshall, K.M.; Baier-Bitterlich, G.; Isakov, N.; Altman, A. Molecular cloning and characterization of PKC theta, a novel member of the protein kinase C (PKC) gene family expressed predominantly in hematopoietic cells (1993), J. Biol. Chem., 268, 4997-5004.
[Barbee 1993] Barbee, J.L.; Deutscher, S.L.; Loomis, C.R.; Burns, D.J. The cDNA sequence encoding human protein kinase C-zeta (1993), Gene, 132, 305-306.
[Nomoto 1997] Nomoto, S.; Watanabe, Y.; Ninomiya-Tsuji, J.; Yang, L.X.; Nagai, Y.; Kiuchi, K.; Hagiwara, M.; Hidaka, H.; Matsumoto, K.; Irie, K. Functional analyses of mammalian protein kinase C isozymes in budding yeast and mammalian fibroblasts (1997), Genes Cells, 2, 601-614.
[Aris 1993] Aris, J.P.; Basta, P.V.; Holmes, W.D.; Ballas, L.M.; Moomaw, C.; Rankl, N.B.; Blobel, G.; Loomis, C.R.; Burns, D.J. Molecular and biochemical characterization of a recombinant human PKC-delta family member (1993), Biochim. Biophys. Acta, 1174, 171-181.
[Johannes 1994] Johannes, F.J.; Prestle, J.; Eis, S.; Oberhagemann, P.; Pfizenmaier, K. PKCu is a novel, atypical member of the protein kinase C family (1994), J. Biol. Chem., 269, 6140-6148.
[Palmer 1995] Palmer, R.H.; Ridden, J.; Parker, P.J. Cloning and expression patterns of two members of a novel protein-kinase-C-related kinase family (1995), Eur. J. Biochem., 227, 344-351.
[Mukai 1994] Mukai, H.; Ono, Y. A novel protein kinase with leucine zipper-like sequences: its catalytic domain is highly homologous to that of protein kinase C (1994), Biochem. Biophys. Res. Commun., 199, 897-904.
[Meyer 2005] Meyer, M.C.; Kell, P.J.; Creer, M.H.; McHowat, J. Calcium-independent phospholipase A2 is regulated by a novel protein kinase C in human coronary artery endothelial cells (2005), Am. J. Physiol., 288, C475-482.
[Bain 2003] Bain, J.; McLauchlan, H.; Elliott, M.; Cohen, P. The specificities of protein kinase inhibitors: an update (2003), Biochem. J., 371, 199-204.
[Violin 2003] Violin, J.D.; Newton, A.C. Pathway illuminated: visualizing protein kinase C signaling (2003), IUBMB Life, 55, 653-660.
[Crosby 2003] Crosby, D.; Poole, A.W. Physical and functional interaction between protein kinase C delta and Fyn tyrosine kinase in human platelets (2003), J. Biol. Chem., 278, 24533-24541.
[Chen 2004] Chen, J.S.; Exton, J.H. Regulation of phospholipase D2 activity by protein kinase Calpha (2004), J. Biol. Chem., 279, 22076-22083.
[Uchino 2004] Uchino, M.; Sakai, N.; Kashiwagi, K.; Shirai, Y.; Shinohara, Y.; Hirose, K.; Iino, M.; Yamamura, T.; Saito, N. Isoform-specific phosphorylation of metabotropic glutamate receptor 5 by protein kinase C (PKC) blocks Ca2+ oscillation and oscillatory translocation of Ca2+-dependent PKC (2004), J. Biol. Chem., 279, 2254-2261.
[Becker 2004] Becker, K.P.; Hannun, Y.A. Isoenzyme-specific translocation of protein kinase C (PKC)betaII and not PKCbetaI to a juxtanuclear subset of recycling endosomes: involvement of phospholipase D (2004), J. Biol. Chem., 279, 28251-28256.
[Ranganathan 2004] Ranganathan, S.; Liu, C.X.; Migliorini, M.M.; Von Arnim, C.A.; Peltan, I.D.; Mikhailenko, I.; Hyman, B.T.; Strickland, D.K. Serine and threonine phosphorylation of the low density lipoprotein receptor-related protein by protein kinase Calpha regulates endocytosis and association with adaptor molecules (2004), J. Biol. Chem., 279, 40536-40544.
[Nozawa 2004] Nozawa, Y.; Nishihara, K.; Akizawa, Y.; Orimoto, N.; Nakano, M.; Uji, T.; Ajioka, H.; Kanda, A.; Matsuura, N.; Kiniwa, M. Protein kinase C activation by Helicobacter pylori in human gastric epithelial cells limits interleukin-8 production through suppression of extracellular signal-regulated kinase (2004), J. Pharmacol. Sci., 94, 233-239.
[Spitaler 2004] Spitaler, M.; Cantrell, D.A. Protein kinase C and beyond (2004), Nat. Immunol., 5, 785-790.
[Kamimura 2004] Kamimura, K.; Hojo, H.; Abe, M. Characterization of expression of protein kinase C isozymes in human B-cell lymphoma: Relationship between its expression and prognosis (2004), Pathol. Int., 54, 224-230.
[Budas 2007] Budas, G.R.; Koyanagi, T.; Churchill, E.N.; Mochly-Rosen, D. Competitive inhibitors and allosteric activators of protein kinase C isoenzymes: a personal account and progress report on transferring academic discoveries to the clinic (2007), Biochem. Soc. Trans., 35, 1021-1026.
[Grodsky 2006] Grodsky, N.; Li, Y.; Bouzida, D.; Love, R.; Jensen, J.; Nodes, B.; Nonomiya, J.; Grant, S. Structure of the catalytic domain of human protein kinase C beta II complexed with a bisindolylmaleimide inhibitor (2006), Biochemistry, 45, 13970-13981.
[Abeyweera 2007] Abeyweera, T.P.; Rotenberg, S.A. Design and characterization of a traceable protein kinase Calpha (2007), Biochemistry, 46, 2364-2370.
[Los 2007] Los, A.P.; de Widt, J.; Topham, M.K.; van Blitterswijk, W.J.; Divecha, N. Protein kinase C inhibits binding of diacylglycerol kinase-zeta to the retinoblastoma protein (2007), Biochim. Biophys. Acta, 1773, 352-357.
[Abeywickrama 2006] Abeywickrama, C.; Rotenberg, S.A.; Baker, A.D. Inhibition of protein kinase C by dequalinium analogues: structure-activity studies on head group variations (2006), Bioorg. Med. Chem., 14, 7796-7803.
[Li 2006] Li, J.; Qu, Y.; Zu, P.; Han, S.; Gao, G.; Xu, Q.; Fang, L. Increased isoform-specific membrane translocation of conventional and novel protein kinase C in human neuroblastoma SH-SY5Y cells following prolonged hypoxia (2006), Brain Res., 1093, 25-32.
[Chwae 2007] Chwae, Y.J.; Lee, J.M.; Kim, E.J.; Lee, S.T.; Soh, J.W.; Kim, J. Activation-induced upregulation of inhibitory killer Ig-like receptors is regulated by protein kinase C (2007), Immunol. Cell Biol., 85, 220-228.
[Alvarez-Arias 2007] Alvarez-Arias, D.A.; Campbell, K.S. Protein kinase C regulates expression and function of inhibitory killer cell Ig-like receptors in NK cells (2007), J. Immunol., 179, 5281-5290.
[Bowley 2007] Bowley, K.A.; Linley, J.E.; Robins, G.G.; Kopanati, S.; Hunter, M.; Sandle, G.I. Role of protein kinase C in aldosterone-induced non-genomic inhibition of basolateral potassium channels in human colonic crypts (2007), J. Steroid Biochem. Mol. Biol., 104, 45-52.
[Sampson 2006] Sampson, S.R.; Cooper, D.R. Specific protein kinase C isoforms as transducers and modulators of insulin signaling (2006), Mol. Genet. Metab., 89, 32-47.
[Cerda 2006] Cerda, S.R.; Mustafi, R.; Little, H.; Cohen, G.; Khare, S.; Moore, C.; Majumder, P.; Bissonnette, M. Protein kinase C delta inhibits Caco-2 cell proliferation by selective changes in cell cycle and cell death regulators (2006), Oncogene, 25, 3123-3138.
[Kocanova 2006] Kocanova, S.; Hornakova, T.; Hritz, J.; Jancura, D.; Chorvat, D.; Mateasik, A.; Ulicny, J.; Refregiers, M.; Maurizot, J.C.; Miskovsky, P. Characterization of the interaction of hypericin with protein kinase C in U-87 MG human glioma cells (2006), Photochem. Photobiol., 82, 720-728.
[Baskar 2008] Baskar, R.; Balajee, A.S.; Geard, C.R.; Hande, M.P. Isoform-specific activation of protein kinase C in irradiated human fibroblasts and their bystander cells (2008), Int. J. Biochem. Cell Biol., 40, 125-134.
[Caunt 2008] Caunt, C.J.; Rivers, C.A.; Conway-Campbell, B.L.; Norman, M.R.; McArdle, C.A. Epidermal growth factor receptor and protein kinase C signaling to ERK2: Spatiotemporal regulation of ERK2 by dual specificity phosphatases (2008), J. Biol. Chem., 283, 6241-6252.
[Oh 2008] Oh, Y.; Herbst, R.S.; Burris, H.; Cleverly, A.; Musib, L.; Lahn, M.; Bepler, G. Enzastaurin, an oral serine/threonine kinase inhibitor, as second- or third-line therapy of non-small-cell lung cancer (2008), J. Clin. Oncol., 26, 1135-1141.
[Alfa Cisse 2008] Alfa Cisse, M.; Louis, K.; Braun, U.; Mari, B.; Leitges, M.; Slack, B.E.; Fisher, A.; Auberger, P.; Checler, F.; Vincent, B. Isoform-specific contribution of protein kinase C to prion processing (2008), Mol. Cell. Neurosci., 39, 400-410.
[Chahine 2008] Chahine, M.; Qu, Y.; Mancarella, S.; Boutjdir, M. Protein kinase C activation inhibits alpha1D L-type Ca channel: a single-channel analysis (2008), Pflugers Arch., 455, 913-919.
[Kang 2008] Kang, J.H.; Asai, D.; Yamada, S.; Toita, R.; Oishi, J.; Mori, T.; Niidome, T.; Katayama, Y. A short peptide is a protein kinase C (PKC) alpha-specific substrate (2008), Proteomics, 8, 2006-2011.
[Peng 2010] Peng, H.; Lewandrowski, U.; Mueller, B.; Sickmann, A.; Walz, G.; Wegierski, T. Identification of a protein kinase C-dependent phosphorylation site involved in sensitization of TRPV4 channel (2010), Biochem. Biophys. Res. Commun., 391, 1721-1725.
[Conner 2010] Conner, M.T.; Conner, A.C.; Brown, J.E.; Bill, R.M. Membrane trafficking of aquaporin 1 is mediated by protein kinase C via microtubules and regulated by tonicity (2010), Biochemistry, 49, 821-823.
[Deyev 2010] Deyev, I.E.; Petrenko, A.G. Regulation of CIRL-1 proteolysis and trafficking (2010), Biochimie, 92, 418-422.
[Freitas 2010] Freitas, M.; Porto, G.; Lima, J.L.; Fernandes, E. Zinc activates neutrophils oxidative burst (2010), Biometals, 23, 31-41.
[Jokinen 2010] Jokinen, J.; White, D.J.; Salmela, M.; Huhtala, M.; Kaepylae, J.; Sipilae, K.; Puranen, J.S.; Nissinen, L.; Kankaanpaeae, P.; Marjomaeki, V.; Hyypiae, T.; Johnson, M.S.; Heino, J. Molecular mechanism of alpha2beta1 integrin interaction with human echovirus 1 (2010), EMBO J., 29, 196-208.
[Martin 2010] Martin, P.; Pognonec, P. ERK and cell death: cadmium toxicity, sustained ERK activation and cell death (2010), FEBS J., 277, 39-46.
[Cai 2010] Cai, J.; Crotty, T.M.; Reichert, E.; Carraway, K.L.; Stafforini, D.M.; Topham, M.K. Diacylglycerol kinase (delta) and protein kinase Calpha modulate epidermal growth factor receptor abundance and degradation through ubiquitin-specific protease 8 (2010), J. Biol. Chem., 285, 6952-6959.
[Oyesanya 2010] Oyesanya, R.A.; Greenbaum, S.; Dang, D.; Lee, Z.; Mukherjee, A.; Wu, J.; Dent, P.; Fang, X. Differential requirement of the epidermal growth factor receptor for G protein-mediated activation of transcription factors by lysophosphatidic acid (2010), Mol. Cancer, 9, 8-8.
[Bruns 2010] Bruns, A.F.; Herbert, S.P.; Odell, A.F.; Jopling, H.M.; Hooper, N.M.; Zachary, I.C.; Walker, J.H.; Ponnambalam, S. Ligand-stimulated VEGFR2 signaling is regulated by co-ordinated trafficking and proteolysis (2010), Traffic, 11, 161-174.
[Toita 2012] Toita, R.; Mori, T.; Naritomi, Y.; Kang, J.H.; Shiosaki, S.; Niidome, T.; Katayama, Y. Fluorometric detection of protein kinase Calpha activity based on phosphorylation-induced dissociation of a polyion complex (2012), Anal. Biochem., 424, 130-136.
[Raveh-Amit 2011] Raveh-Amit, H.; Hai, N.; Rotem-Dai, N.; Shahaf, G.; Gopas, J.; Livneh, E. Protein kinase Ceta activates NF-kappaB in response to camptothecin-induced DNA damage (2011), Biochem. Biophys. Res. Commun., 412, 313-317.
[Dumont 2012] Dumont, O.; Mylroie, H.; Bauer, A.; Calay, D.; Sperone, A.; Thornton, C.; Hamdulay, S.S.; Ali, N.; Boyle, J.J.; Choo, J.R.; Samarel, A.M.; Haskard, D.O.; Randi, A.M.; Evans, P.C.; Mason, J.C. Protein kinase Cepsilon activity induces anti-inflammatory and anti-apoptotic genes via an ERK1/2- and NF-kappaB-dependent pathway to enhance vascular protection (2012), Biochem. J., 447, 193-204.
[Vijayakumar 2012] Vijayakumar, B.; Velmurugan, D. Designing of Protein Kinase C beta-II Inhibitors against Diabetic complications: Structure Based Drug Design, Induced Fit docking and analysis of active site conformational changes (2012), Bioinformation, 8, 568-573.
[Pavarotti 2012] Pavarotti, M.; Capmany, A.; Vitale, N.; Colombo, M.I.; Damiani, M.T. Rab11 is phosphorylated by classical and novel protein kinase C isoenzymes upon sustained phorbol ester activation (2012), Biol. Cell, 104, 102-115.
[Li 2011] Li, H.; Hong, Y.; Nukui, S.; Lou, J.; Johnson, S.; Scales, S.; Botrous, I.; Tompkins, E.; Yin, C.; Zhou, R.; He, M.; Jensen, J.; Bouzida, D.; Alton, G.; Lafontaine, J.; Grant, S. Identification of novel pyrrolopyrazoles as protein kinase C beta II inhibitors (2011), Bioorg. Med. Chem. Lett., 21, 584-587.
[van Eis 2011] van Eis, M.J.; Evenou, J.P.; Floersheim, P.; Gaul, C.; Cowan-Jacob, S.W.; Monovich, L.; Rummel, G.; Schuler, W.; Stark, W.; Strauss, A.; von Matt, A.; Vangrevelinghe, E.; Wagner, J.; Soldermann, N. 2,6-Naphthyridines as potent and selective inhibitors of the novel protein kinase C isozymes (2011), Bioorg. Med. Chem. Lett., 21, 7367-7372.
[Titchenell 2013] Titchenell, P.M.; Hollis Showalter, H.D.; Pons, J.F.; Barber, A.J.; Jin, Y.; Antonetti, D.A. Synthesis and structure-activity relationships of 2-amino-3-carboxy-4-phenylthiophenes as novel atypical protein kinase C inhibitors (2013), Bioorg. Med. Chem. Lett., 23, 3034-3038.
[Liu 2012] Liu, Y.; Song, R.; Gao, Y.; Li, Y.; Wang, S.; Liu, H.Y.; Wang, Y.; Hu, Y.H.; Shu, H.B. Protein kinase C-delta negatively regulates T cell receptor-induced NF-?B activation by inhibiting the assembly of CARMA1 signalosome (2012), J. Biol. Chem., 287, 20081-20087.
[Lee 2011] Lee, A. The role of atypical protein kinase C in CSF-1-dependent Erk activation and proliferation in myeloid progenitors and macrophages (2011), PLoS ONE, 6, e25580.
[Lopez-Sanchez 2013] Lopez-Sanchez, I.; Garcia-Marcos, M.; Mittal, Y.; Aznar, N.; Farquhar, M.G.; Ghosh, P. Protein kinase C-theta (PKCtheta) phosphorylates and inhibits the guanine exchange factor, GIV/Girdin (2013), Proc. Natl. Acad. Sci. USA, 110, 5510-5515.
[Van Wandelen 2013] Van Wandelen, L.; Van Ameijde, J.; Ismail-Ali, A.; Van Ufford, H.; Vijftigschild, L.; Beekman, J.; Martin, N.; Ruijtenbeek, R.; Liskamp, R. Cell-penetrating bisubstrate-based protein kinase C inhibitors (2013), ACS Chem. Biol., 8, 1479-1487.
[Meng 2016] Meng, Z.; Bischof, J.; Ianes, C.; Henne-Bruns, D.; Xu, P.; Knippschild, U. CK1delta kinase activity is modulated by protein kinase C alpha (PKCalpha)-mediated site-specific phosphorylation (2016), Amino Acids, 48, 1185-1197.
[Lee 2016] Lee, Y.H.; Park, J.W.; Bae, Y.S. Regulation of protein kinase CK2 catalytic activity by protein kinase C and phospholipase D2 (2016), Biochimie, 121, 131-139.
[Pavlovic 2014] Pavlovic, Z.; Zhu, L.; Pereira, L.; Singh, R.; Cornel, R.; Bakovic, M. Isoform-specific and protein kinase C-mediated regulation of CTP:phosphoethanolamine cytidylyltransferase phosphorylation (2014), J. Biol. Chem., 289, 9053-9064.
[Sommese 2016] Sommese, R.; Sivaramakrishnan, S. Substrate affinity differentially influences protein kinase C regulation and inhibitor potency (2016), J. Biol. Chem., 291, 21963-21970.
[Ninsontia 2017] Ninsontia, C.; Phiboonchaiyanan, P.P.; Kiratipaiboon, C.; Chanvorachote, P. Zinc suppresses stem cell properties of lung cancer cells through protein kinase C-mediated beta-catenin degradation (2017), Am. J. Physiol. Cell Physiol., 312, C487-C499 .
[Meng 2019a] Meng, Z.; B hm, T.; Xu, P.; Henne-Bruns, D.; Peifer, C.; Witt, L.; Knippschild, U.; Bischof, J. Kinase activity of casein kinase 1 delta (CK1delta)is modulated by protein kinase C alpha (PKCalpha) by site-specific phosphorylation within the kinase domain of CK1delta (2019), Biochim. Biophys. Acta, 1867, 710-721 .
[Meng 2019b] Meng, Z.; Böhm, T.; Xu, P.; Henne-Bruns, D.; Peifer, C.; Witt, L.; Knippschild, U.; Bischof, J. Kinase activity of casein kinase 1 delta (CK1delta) is modulated by protein kinase Calpha (PKCalpha) by site-specific phosphorylation within the kinase domain of CK1delta (2019), Biochim. Biophys. Acta Proteins Proteom., 1867, 710-721 .
[Katoh 2017] Katoh, T.; Tomata, Y.; Setoh, M.; Sasaki, S.; Takai, T.; Yoshitomi, Y.; Yukawa, T.; Nakagawa, H.; Fukumoto, S.; Tsukamoto, T.; Nakada, Y. Practical application of 3-substituted-2,6-difluoropyridines in drug discovery Facile synthesis of novel protein kinase C theta inhibitors (2017), Bioorg. Med. Chem. Lett., 27, 2497-2501 .
[Holmgren 2016] Holmgren, C.; Cornmark, L.; Lonne, G.K.; Masoumi, K.C.; Larsson, C. Molecular characterization of protein kinase C delta (PKCdelta)-Smac interactions (2016), BMC Biochem., 17, 11 .
[Lee 2017] Lee, S.; Devamani, T.; Song, H.D.; Sandhu, M.; Larsen, A.; Sommese, R.; Jain, A.; Vaidehi, N.; Sivaramakrishnan, S. Distinct structural mechanisms determine substrate affinity and kinase activity of protein kinase Calpha (2017), J. Biol. Chem., 292, 16300-16309 .